Kcp (MGI:MGI:2141640)
GO-CAM causal activity model. Organism: Mus musculus.

Annotated activities:
- Kcp acts causally upstream of or within positive regulation of BMP signaling pathway [direct assay: PMID 15793581]
- Kcp acts causally upstream of or within hematopoietic progenitor cell differentiation [genetic interaction: PMID 24029230]
- Kcp has protein binding; input Bmp7 [physical interaction: PMID 15793581]
Other statements:
- Kcp (located in extracellular region) [direct assay: PMID 15793581]